Pathway figure: Mesenchymal Stem Cell-Derived Small Extracellular Vesicles Protect Cardiomyocytes from Doxorubicin-Induced Cardiomyopathy by Upregulating Survivin Expression via the miR-199a-3p-Akt-Sp1/p53 Signaling Pathway
Paper: Mesenchymal Stem Cell-Derived Small Extracellular Vesicles Protect Cardiomyocytes from Doxorubicin-Induced Cardiomyopathy by Upregulating Survivin Expression via the miR-199a-3p-Akt-Sp1/p53 Signaling Pathway. Ji Yoon Lee, et al. Int J Mol Sci. 2021 Jul;22(13):7102. PMC8267634, F10

Caption: Schematic of the proposed role of MSC-sEVs in DOX−induced cardiomyopathy. In cardiomyocytes, DOX induces an increase in the transcription factor p53 and a decrease in Sp1 through Akt inhibition, thereby inducing cardiomyocyte death by downregulating the expression of survivin and Bcl2 related to cell survival. The miR−199a−3p in MSC-sEVs plays a key role in the protective effects of MSC-sEVs against DOX−induced cardiomyopathy, by upregulating survivin expression via regulating the Akt−Sp1/p53 signaling pathway.
